# ryh1

Organism: Schizosaccharomyces pombe
Source: Gene Ontology annotations (PomBase)

Targets (1):
- tor1 (SPBC30D10.10c), TORC2 serine/threonine protein kinase Tor1: target of protein kinase regulator activity, experiment, during or as part of positive regulation of TORC2 signaling, PMID 21035342

Regulator gene: SPAC4C5.02c, Rab family GTPase Ryh1
